Organism: Haemophilus ducreyi (strain 35000HP / ATCC 700724)

Member: D-alanine--D-alanine ligase, gene ddl (HD_0821), UniProt Q7VMY2, EC 6.3.2.4
  2 D-alanine + ATP = D-alanyl-D-alanine + ADP + phosphate + H(+) [RHEA:11224]
  Cofactors: Mg(2+), Mn(2+)
  Location: Cytoplasm
  Function: Cell wall formation.
  Evidence for the pathway: by sequence model
Member: Probable peptidoglycan glycosyltransferase FtsW, gene ftsW (HD_0246), UniProt Q7VP55, EC 2.4.99.28
  [GlcNAc-(1->4)-Mur2Ac(oyl-L-Ala-gamma-D-Glu-L-Lys-D-Ala-D-Ala)](n)-di-trans,octa-cis-undecaprenyl diphosphate + beta-D-GlcNAc-(1->4)-Mur2Ac(oyl-L-Ala-gamma-D-Glu-L-Lys-D-Ala-D-Ala)-di-trans,octa-cis-undecaprenyl diphosphate = [GlcNAc-(1->4)-Mur2Ac(oyl-L-Ala-gamma-D-Glu-L-Lys-D-Ala-D-Ala)](n+1)-di-trans,octa-cis-undecaprenyl diphosphate + di-trans,octa-cis-undecaprenyl diphosphate + H(+) [RHEA:23708]
  Location: Cell inner membrane; Multi-pass membrane protein
  Function: Peptidoglycan polymerase that is essential for cell division.
  Evidence for the pathway: by sequence model
Member: Phospho-N-acetylmuramoyl-pentapeptide-transferase, gene mraY (HD_0244), UniProt Q7VP57, EC 2.7.8.13
  UDP-N-acetyl-alpha-D-muramoyl-L-alanyl-gamma-D-glutamyl-meso-2,6-diaminopimeloyl-D-alanyl-D-alanine + di-trans,octa-cis-undecaprenyl phosphate = di-trans,octa-cis-undecaprenyl diphospho-N-acetyl-alpha-D-muramoyl-L-alanyl-D-glutamyl-meso-2,6-diaminopimeloyl-D-alanyl-D-alanine + UMP [RHEA:28386]
  Cofactors: Mg(2+)
  Location: Cell inner membrane; Multi-pass membrane protein
  Function: Catalyzes the initial step of the lipid cycle reactions in the biosynthesis of the cell wall peptidoglycan: transfers peptidoglycan precursor phospho-MurNAc-pentapeptide from UDP-MurNAc-pentapeptide onto the lipid carrier undecaprenyl phosphate, yielding undecaprenyl-pyrophosphoryl-MurNAc-pentapeptide, known as lipid I.
  Evidence for the pathway: by sequence model
Member: UDP-N-acetylglucosamine 1-carboxyvinyltransferase, gene murA (HD_0253), UniProt Q7VP51, EC 2.5.1.7
  phosphoenolpyruvate + UDP-N-acetyl-alpha-D-glucosamine = UDP-N-acetyl-3-O-(1-carboxyvinyl)-alpha-D-glucosamine + phosphate [RHEA:18681]
  Location: Cytoplasm
  Evidence for the pathway: by sequence model
Member: UDP-N-acetylenolpyruvoylglucosamine reductase, gene murB (HD_0081), UniProt Q7VPJ2, EC 1.3.1.98
  UDP-N-acetyl-alpha-D-muramate + NADP(+) = UDP-N-acetyl-3-O-(1-carboxyvinyl)-alpha-D-glucosamine + NADPH + H(+) [RHEA:12248]
  Cofactors: FAD
  Location: Cytoplasm
  Function: Cell wall formation.
  Evidence for the pathway: by sequence model
Member: UDP-N-acetylmuramate--L-alanine ligase, gene murC (HD_0823), UniProt Q7VMY1, EC 6.3.2.8
  UDP-N-acetyl-alpha-D-muramate + L-alanine + ATP = UDP-N-acetyl-alpha-D-muramoyl-L-alanine + ADP + phosphate + H(+) [RHEA:23372]
  Location: Cytoplasm
  Evidence for the pathway: by sequence model
Member: UDP-N-acetylmuramoylalanine--D-glutamate ligase, gene murD (HD_0245), UniProt Q7VP56, EC 6.3.2.9
  UDP-N-acetyl-alpha-D-muramoyl-L-alanine + D-glutamate + ATP = UDP-N-acetyl-alpha-D-muramoyl-L-alanyl-D-glutamate + ADP + phosphate + H(+) [RHEA:16429]
  Location: Cytoplasm
  Evidence for the pathway: by sequence model
Member: UDP-N-acetylmuramoyl-L-alanyl-D-glutamate--2,6-diaminopimelate ligase, gene murE (HD_0242), UniProt Q7VP59, EC 6.3.2.13
  UDP-N-acetyl-alpha-D-muramoyl-L-alanyl-D-glutamate + meso-2,6-diaminopimelate + ATP = UDP-N-acetyl-alpha-D-muramoyl-L-alanyl-gamma-D-glutamyl-meso-2,6-diaminopimelate + ADP + phosphate + H(+) [RHEA:23676]
  Cofactors: Mg(2+)
  Location: Cytoplasm
  Function: Catalyzes the addition of meso-diaminopimelic acid to the nucleotide precursor UDP-N-acetylmuramoyl-L-alanyl-D-glutamate (UMAG) in the biosynthesis of bacterial cell-wall peptidoglycan.
  Evidence for the pathway: by sequence model
Member: UDP-N-acetylglucosamine--N-acetylmuramyl-(pentapeptide) pyrophosphoryl-undecaprenol N-acetylglucosamine transferase, gene murG (HD_0824), UniProt Q7U336, EC 2.4.1.227
  di-trans,octa-cis-undecaprenyl diphospho-N-acetyl-alpha-D-muramoyl-L-alanyl-D-glutamyl-meso-2,6-diaminopimeloyl-D-alanyl-D-alanine + UDP-N-acetyl-alpha-D-glucosamine = di-trans,octa-cis-undecaprenyl diphospho-[N-acetyl-alpha-D-glucosaminyl-(1->4)]-N-acetyl-alpha-D-muramoyl-L-alanyl-D-glutamyl-meso-2,6-diaminopimeloyl-D-alanyl-D-alanine + UDP + H(+) [RHEA:31227]
  Location: Cell inner membrane; Peripheral membrane protein; Cytoplasmic side
  Function: Cell wall formation. Catalyzes the transfer of a GlcNAc subunit on undecaprenyl-pyrophosphoryl-MurNAc-pentapeptide (lipid intermediate I) to form undecaprenyl-pyrophosphoryl-MurNAc-(pentapeptide)GlcNAc (lipid intermediate II).
  Evidence for the pathway: by sequence model
Member: Glutamate racemase, gene murI (HD_1906), UniProt Q7VKJ3, EC 5.1.1.3
  L-glutamate = D-glutamate [RHEA:12813]
  Evidence for the pathway: by sequence model

Pathway: peptidoglycan biosynthesis (cell wall biogenesis) in Haemophilus ducreyi (strain 35000HP / ATCC 700724).
